Reaction: Tetradecenoyl Coenzyme A (N-C14:1) + NAD(+) + 2 H2O = NADH + tetradecanoyl-CoA + O2
Not balanced or not checked.
Compounds:
- Tetradecenoyl Coenzyme A (N-C14:1) (MNXM1094327; biggM:ttdceacoa)
- NAD(+) (MNXM8; chebi:57540), C21H26N7O14P2, charge -1, SMILES NC(=O)C1=CC=C[N+]([C@@H]2O[C@H](COP(=O)([O-])OP(=O)([O-])OC[C@H]3O[C@@H](N4C=NC5=C4N=CN=C5N)[C@H](O)[C@@H]3O)[C@@H](O)[C@H]2O)=C1
- H2O (WATER; mnx:WATER), H2O, charge 0, SMILES [H]O[H]
- NADH (MNXM10; chebi:57945), C21H27N7O14P2, charge -2, SMILES NC(=O)C1=CN([C@@H]2O[C@H](COP(=O)([O-])OP(=O)([O-])OC[C@H]3O[C@@H](N4C=NC5=C4N=CN=C5N)[C@H](O)[C@@H]3O)[C@@H](O)[C@H]2O)C=CC1
- tetradecanoyl-CoA (MNXM1104283; chebi:57385), C35H58N7O17P3S, charge -4, SMILES CCCCCCCCCCCCCC(=O)SCCNC(=O)CCNC(=O)[C@H](O)C(C)(C)COP(=O)([O-])OP(=O)([O-])OC[C@H]1O[C@@H](N2C=NC3=C2N=CN=C3N)[C@H](O)[C@@H]1OP(=O)([O-])[O-]
- O2 (MNXM735438; chebi:15379), O2, charge 0, SMILES O=O

The same reaction in each source database:
- BiGG: 2 H2O H2O + Nicotinamide adenine dinucleotide + Tetradecenoyl Coenzyme A (N-C14:1) = H+ + Nicotinamide adenine dinucleotide - reduced + O2 O2 + Tetradecanoyl-CoA (n-C14:0CoA)

Names: Desaturation of Myristic Acid to 9-Tetradecenoic Acid

Source identifiers: BiGG DESAT14_9
MetaNetX MNXR155730
